conserved hypothetical protein (PA0174)

Organism: Pseudomonas aeruginosa PAO1
Location: Cytoplasmic
General function: chemotaxis
Specific function: protein-glutamine glutaminase activity